G protein signaling pathways
Organism: Bos taurus. WikiPathways WP1049.
This pathway was inferred from Homo sapiens pathway WP35 with a 95.0% conversion rate.
Classified as: G protein mediated signaling pathway via Galphaq family; G protein mediated signaling pathway; G protein mediated signaling pathway via Galpha12/Galpha13 family; G protein mediated signaling pathway via Galphai family; G protein mediated signaling pathway via Galphas family

G proteins, short for guanine nucleotide-binding proteins, are a family of proteins involved in second messenger cascades.
G proteins are so called because they function as "molecular switches". They alternate from 'inactive' guanosine diphosphate (GDP) to 'active' guanosine triphosphate (GTP), which is a binding state, and which proceeds to regulate downstream cell processes.

Source: Wikipedia

Interactions:
- (GNAS, GNAL) -> (ADCY3, ADCY5, ADCY4, ADCY6, ADCY2, ADCY9, ADCY1, ADCY8, ADCY7)
- (ADCY3, ADCY5, ADCY4, ADCY6, ADCY2, ADCY9, ADCY1, ADCY8, ADCY7) -> cAMP
- cAMP -> (PRKAR2B, PRKAR1B, PRKAR1A, PRKACB, PRKAR2A, PRKACA, PRKACG)
- (PRKAR2B, PRKAR1B, PRKAR1A, PRKACB, PRKAR2A, PRKACA, PRKACG) -> Transcription (dashed line)
- (GNAO1, GNAZ, GNAI1, GNAI3, GNAI2) -| (ADCY3, ADCY5, ADCY4, ADCY6, ADCY2, ADCY9, ADCY1, ADCY8, ADCY7)
- (GNAO1, GNAZ, GNAI1, GNAI3, GNAI2) -> KCNJ3
- (GNAQ, GNA14, GNA11, GNA15) -> PLCB3
- PLCB3 -> DAG (dashed line)
- PLCB3 -> IP3
- PLCB3 -> (RRAS, NRAS, HRAS, KRAS) (dashed line)
- DAG -> (PRKCD, PRKCB, PRKCH, PRKD1, PRKD3, PRKCQ, PRKCE, PRKCG, PRKCA, PRKCI, PRKCZ)
- (PRKCD, PRKCB, PRKCH, PRKD1, PRKD3, PRKCQ, PRKCE, PRKCG, PRKCA, PRKCI, PRKCZ) -> Cell Response (dashed line)
- IP3 -> ITPR1
- ITPR1 -> Ca²⁺
- Ca²⁺ -> (PRKCD, PRKCB, PRKCH, PRKD1, PRKD3, PRKCQ, PRKCE, PRKCG, PRKCA, PRKCI, PRKCZ)
- Ca²⁺ -> (PPP3CC, PPP3CA)
- Ca²⁺ -> CALM1
- (PPP3CC, PPP3CA) -> Transcription (dashed line)
- CALM1 -> Cell Response (dashed line)
- (GNA13, GNA12) -> ARHGEF1
- ARHGEF1 -> RHOA
- RHOA -> SLC9A1 (dashed line)
- SLC9A1 -> Cytoskeletal Changes (dashed line)
- cAMP Phosphodiesterases -| cAMP

Also drawn, without a connecting line: (PDE7B, PDE4A, PDE1B, PDE4D, PDE8B, PDE1A, PDE1C, PDE8A, PDE4C, PDE4B, PDE7A); (GNB3, GNB2, GNB5, GNB1); (GNG10, GNG12, GNG11, GNG13, GNGT1, GNGT2, GNG8, GNG7, GNG5, GNG3, GNG4); (AKAP8, AKAP1, AKAP5, AKAP7, AKAP3, AKAP6, AKAP13, AKAP12, AKAP4, AKAP11, AKAP2, AKAP10, AKAP9)

Genes and proteins (90): PRKAR2B, GNG10, PDE7B, ADCY3, ADCY5, GNG12, GNG11, AKAP8, PPP3CC, AKAP1, PRKAR1B, GNAS, PRKCD, GNB3, PDE4A, PDE1B, GNAQ, GNAO1, PDE4D, PRKCB, RRAS, GNA14, AKAP5, GNAZ, ADCY4, PDE8B, NRAS, GNG13, GNGT1, GNB2, PRKAR1A, GNA11, PRKCH, PPP3CA, GNAI1, CALM1, PRKACB, PRKAR2A, GNB5, KCNJ3, PLCB3, AKAP7, GNA13, ADCY6, AKAP3, PDE1A, PDE1C, ADCY2, GNAL, PRKD1, PRKD3, ADCY9, AKAP6, ADCY1, AKAP13, GNA15, PDE8A, AKAP12, RHOA, AKAP4, GNAI3, AKAP11, GNGT2, PRKCQ, PDE4C, GNG8, PRKCE, GNG7, PRKCG, GNB1, PRKCA, PRKCI, GNG5, GNG3, HRAS, PRKCZ, ARHGEF1, AKAP10, ADCY8, ADCY7, PRKACA, PDE4B, KRAS, PDE7A, AKAP9, GNG4, GNA12, ITPR1, SLC9A1, GNAI2

Metabolites: IP3, Ca²⁺, DAG, cAMP

Diagram labels: G12/13; G beta; AKAPs; G gamma; Adenylate Cyclases; Protein Kinase C; Phosphatase 2B; Protein Kinase A
References:
- Neves SR et al. (2002) G protein pathways. Science. PMID 12040175
- Stryer L et al. (1986) G proteins: a family of signal transducers. Annu Rev Cell Biol. PMID 3103658